L-lysine biosynthesis via DAP pathway in Chlamydia felis (strain Fe/C-56) (Chlamydophila felis)

Class: Amino-acid biosynthesis

Sub-pathway: (S)-tetrahydrodipicolinate from L-aspartate
Step 3 of 4: 4-hydroxy-tetrahydrodipicolinate synthase, gene dapA (CF0306), UniProt Q255G0, EC 4.3.3.7
  L-aspartate 4-semialdehyde + pyruvate = (2S,4S)-4-hydroxy-2,3,4,5-tetrahydrodipicolinate + H2O + H(+) [RHEA:34171]
  Location: Cytoplasm
  Evidence for the pathway: by sequence model
Step 4 of 4: 4-hydroxy-tetrahydrodipicolinate reductase, gene dapB (CF0303), UniProt Q255G3, EC 1.17.1.8
  (S)-2,3,4,5-tetrahydrodipicolinate + NAD(+) + H2O = (2S,4S)-4-hydroxy-2,3,4,5-tetrahydrodipicolinate + NADH + H(+) [RHEA:35323]
  (S)-2,3,4,5-tetrahydrodipicolinate + NADP(+) + H2O = (2S,4S)-4-hydroxy-2,3,4,5-tetrahydrodipicolinate + NADPH + H(+) [RHEA:35331]
  Location: Cytoplasm
  Function: Catalyzes the conversion of 4-hydroxy-tetrahydrodipicolinate (HTPA) to tetrahydrodipicolinate.
  Evidence for the pathway: by sequence model

Sub-pathway: LL-2,6-diaminopimelate from (S)-tetrahydrodipicolinate (aminotransferase route)
Step 1 of 1: LL-diaminopimelate aminotransferase, gene dapL (CF0757), UniProt Q253K9, EC 2.6.1.83
  (2S,6S)-2,6-diaminopimelate + 2-oxoglutarate = (S)-2,3,4,5-tetrahydrodipicolinate + L-glutamate + H2O + H(+) [RHEA:23988]
  Cofactors: pyridoxal 5'-phosphate
  Evidence for the pathway: by sequence model
